Transcription factor: USF1 (upstream transcription factor 1) (part 1 of 2)
Species: Homo sapiens
Database: OmniPath curated transcription factor targets

Targets, with the resources that list them (829):
- ICAM5: ENCODE-distal
- CYP1A2: CollecTRI, DoRothEA, DoRothEA-A, GEREDB, HTRI, HTRIdb, RegNetwork, TRED; PMID 12663044, 15849719
- MAGEA9B: ENCODE-distal
- ZNF507: ENCODE-proximal
- INTU: ENCODE-proximal
- RIDA: ENCODE-proximal
- NOD2: ENCODE-distal
- EIF3B: ENCODE-distal
- TCEANC: ENCODE-proximal
- RETREG2: ENCODE-proximal
- EIF4G1: ENCODE-proximal
- PROM2 (prominin 2): ENCODE-distal
- SLC22A2: CollecTRI, DoRothEA, DoRothEA-A, ExTRI, HTRI, HTRIdb, TRRUST; PMID 17314196, 18508876
- AMPD3: DoRothEA, ENCODE-distal, ReMap
- CPED1: ENCODE-distal
- GSDMA: ENCODE-distal
- ATP6V1C1: ENCODE-proximal
- TDG (thymine DNA glycosylase): ENCODE-proximal
- PCED1A: ENCODE-proximal
- KLK6: ENCODE-distal
- NR1D2: ENCODE-proximal
- SLC25A32: ENCODE-proximal
- ITGB4: ENCODE-distal
- EVL (Enah/Vasp-like): DoRothEA, ENCODE-distal, ReMap
- NR0B2 (nuclear receptor subfamily 0 group B member 2): CollecTRI, ENCODE-distal, ExTRI, NTNU.Curated; PMID 19720831, 21147283
- LNPK: ENCODE-proximal
- CAPG: ENCODE-distal
- GMPS: ENCODE-distal
- RAD9A: ENCODE-proximal
- PRORP (protein only RNase P catalytic subunit): ENCODE-proximal
- DHDDS: ENCODE-proximal
- HOXB6 (homeobox B6): ENCODE-proximal
- NEURL2: ENCODE-proximal
- GPR132: ENCODE-distal
- IRF2: ENCODE-distal
- ATPAF2: ENCODE-proximal
- CLN3: ENCODE-proximal
- NUSAP1: ENCODE-distal
- LY86: ENCODE-distal
- PHC3: ENCODE-proximal
- SLC38A7 (solute carrier family 38 member 7): ENCODE-proximal
- LAMP1: ENCODE-proximal
- RBP4: ENCODE-distal
- AKT1S1: ENCODE-proximal
- MRPL36: ENCODE-proximal
- SAMSN1: ENCODE-distal
- COMMD8: ENCODE-proximal
- DRC3: ENCODE-proximal
- LYZ: ENCODE-distal
- GABARAP: ENCODE-proximal
- ISLR: ENCODE-distal
- DDX54: ENCODE-proximal
- PERP: ENCODE-distal
- ARL4A (ARF like GTPase 4A): ENCODE-distal
- PRPF40A: ENCODE-distal
- SLC36A1: ENCODE-proximal
- ESF1: ENCODE-proximal
- CDH11: ENCODE-distal
- KLK5: ENCODE-distal
- BCL6: ENCODE-proximal
- RTBDN: ENCODE-distal
- RUSC1: ENCODE-proximal
- UTP20: ENCODE-proximal
- SLC25A38: ENCODE-proximal
- KRT31: ENCODE-distal
- LSR: ENCODE-distal
- AVP: CollecTRI, DoRothEA, ExTRI, GEREDB, PAZAR, RegNetwork, TRED; PMID 12403649, 12454009, 1869565, 10585887
- USP20: ENCODE-distal
- MYO3B: ENCODE-distal
- CDK20: ENCODE-proximal
- SEC16A: ENCODE-distal
- PRRC2C: ENCODE-proximal
- IL4I1: ENCODE-distal
- MRPL30: ENCODE-proximal
- RNFT2: ENCODE-proximal
- FTCD (formimidoyltransferase cyclodeaminase): ENCODE-distal
- EHMT2: ENCODE-proximal
- TIMM13: ENCODE-proximal
- AGTRAP: CollecTRI, ENCODE-proximal, ExTRI; PMID 23653383
- FDX2: ENCODE-proximal
- LAMTOR1: ENCODE-proximal
- CHD6: ENCODE-distal
- C16orf54: ENCODE-distal
- ZCCHC7 (zinc finger CCHC-type containing 7): ENCODE-distal
- HEXA: ENCODE-proximal
- ATXN3: ENCODE-proximal
- LZTS1: ENCODE-distal
- PPP2R3C: ENCODE-proximal
- TOGARAM1: ENCODE-proximal
- RCAN1: ENCODE-proximal
- KRT14: ENCODE-distal
- HSD17B2: ENCODE-distal
- SLC17A9: ENCODE-distal
- SCAMP3 (secretory carrier membrane protein 3): ENCODE-proximal
- UQCC6: ENCODE-proximal
- ANKRD12 (ankyrin repeat domain 12): ENCODE-proximal
- UBE2B (ubiquitin conjugating enzyme E2 B): ENCODE-proximal
- ASCL2: CollecTRI, DoRothEA, TRRUST; PMID 12917334
- EPB41L2: ENCODE-distal
- FGF21 (fibroblast growth factor 21): ENCODE-distal
- ZNF460: ENCODE-distal
- PLD6 (phospholipase D family member 6): ENCODE-proximal
- RAB29: ENCODE-proximal
- PIP5K1A: ENCODE-proximal
- MCRIP1: ENCODE-proximal
- HMOX1: CollecTRI, DoRothEA, DoRothEA-A, ExTRI, HOCOMOCO, HTRI, HTRIdb, JASPAR, PAZAR, RegNetwork, TRED, TRRUST; PMID 15242350, 18331200, 2318208, 2722866, 7969144, 8760880
- MYH9: CollecTRI, DoRothEA, RegNetwork, SIGNOR, TRED, TRRUST; PMID 11467950
- TOM1: ENCODE-proximal
- ABCA1: CollecTRI, DoRothEA, ExTRI, NTNU.Curated, RegNetwork, TRED, TRRUST; PMID 11839742, 11861672
- POSTN: ENCODE-distal
- EPS8: ENCODE-distal
- GAA: ENCODE-proximal
- HMGN2: ENCODE-proximal
- TRMO: ENCODE-proximal
- HSH2D: ENCODE-distal
- VPS50: ENCODE-proximal
- NTHL1 (nth like DNA glycosylase 1): ENCODE-proximal
- GET3: ENCODE-proximal
- THAP5: ENCODE-proximal
- VIM: ENCODE-distal
- ATP6V0E1: ENCODE-proximal
- KLK10: ENCODE-distal
- FCRL5: ENCODE-distal
- RPUSD4: ENCODE-proximal
- DMRT2: ENCODE-distal
- TNNI3 (troponin I3, cardiac type): ENCODE-distal
- EIF4E: ENCODE-proximal
- COMP: ENCODE-distal
- ABCB6: ENCODE-proximal
- GLTPD2: ENCODE-distal
- NSMCE2 (NSE2 SUMO ligase component of SMC5/6 complex): ENCODE-proximal
- NOP10: ENCODE-proximal
- TMEM42: ENCODE-proximal
- AP4M1: ENCODE-proximal
- ADH1B: DoRothEA, PAZAR; PMID 1732746, 2050667, 2295648
- COMMD4: ENCODE-proximal
- ILF3: ENCODE-proximal
- ANLN: ENCODE-proximal
- FXYD3: ENCODE-distal
- FOXF1: ENCODE-distal
- ASPSCR1: ARACNe-GTEx, DoRothEA, ENCODE-distal, ENCODE-proximal, HOCOMOCO, ReMap
- MPV17: ENCODE-proximal
- DEGS2: ENCODE-distal
- PDCD6IP: ENCODE-proximal
- NXF3: ENCODE-distal
- GPR65: ENCODE-distal
- MAPK1: ENCODE-proximal
- TNFRSF17: ENCODE-distal
- GAGE2C: ENCODE-distal
- PTPDC1: ENCODE-proximal
- KLHL12: ENCODE-proximal
- PRMT3: ENCODE-proximal
- ARFGEF2: DoRothEA, ENCODE-proximal, HOCOMOCO, JASPAR, ReMap
- SCIMP: ENCODE-distal
- NTRK1: ENCODE-distal
- FGR: ENCODE-distal
- KLF1: ENCODE-distal
- SLC37A3 (solute carrier family 37 member 3): ENCODE-proximal
- GET4: ENCODE-proximal
- SOAT2: ENCODE-distal
- HK1 (hexokinase 1): ENCODE-distal
- CXADR (CXADR cell adhesion molecule): ENCODE-distal
- NIBAN3 (niban apoptosis regulator 3): ENCODE-distal
- MICOS13: ENCODE-proximal
- APOC3: CollecTRI, DoRothEA, DoRothEA-A, ExTRI, NTNU.Curated, ORegAnno, RegNetwork, TRED; PMID 11839757
- MTDH (metadherin): ENCODE-proximal
- SLC35F6 (solute carrier family 35 member F6): ENCODE-proximal
- CCNYL1: ENCODE-proximal
- HYCC1 (hyccin PI4KA lipid kinase complex subunit 1): ENCODE-distal
- SHISA9: ENCODE-distal
- DCTN4: ENCODE-proximal
- NEK6: ENCODE-distal
- VMA12: ENCODE-proximal
- DNAJB9: ENCODE-proximal
- IKZF3: ENCODE-distal
- SCN9A: CollecTRI, DoRothEA, TRRUST; PMID 8923453
- NFKB1: CollecTRI, DoRothEA, TRRUST; PMID 19686049
- LACTB2: ENCODE-proximal
- DLK1: ENCODE-distal
- TTR: ENCODE-distal
- MAX: ENCODE-proximal
- KLHL28: ENCODE-proximal
- SERPINB7: ENCODE-distal
- IFNG (interferon gamma): CollecTRI, CytReg, DoRothEA, ExTRI, RegNetwork, TRED, TRRUST; PMID 21050451, 8900159
- FUT8: ENCODE-distal
- RHNO1: ENCODE-proximal
- CORO1A: ENCODE-distal
- TESC: ENCODE-distal
- MIEN1: ENCODE-proximal
- GSC: ENCODE-distal
- PRKCB: ENCODE-distal
- PTBP1: ENCODE-proximal
- MRGPRF: ENCODE-distal
- EGLN2: ENCODE-proximal
- MRPS18C: ENCODE-proximal
- RNASE4: ENCODE-distal
- PI4KA: ENCODE-proximal
- BAX: CollecTRI, ENCODE-proximal, ExTRI, NTNU.Curated; PMID 15466854
- AOPEP: ENCODE-distal
- TNS1: DoRothEA, ENCODE-distal, ReMap
- PLAC8: ENCODE-distal
- PICALM (phosphatidylinositol binding clathrin assembly protein): ENCODE-proximal
- BLOC1S1: ENCODE-proximal
- HCAR2: ENCODE-distal
- THUMPD2: ENCODE-proximal
- SPRING1: ENCODE-proximal
- SF1: CollecTRI, DoRothEA, DoRothEA-A, ExTRI, HTRI, HTRIdb, NTNU.Curated, TRRUST; PMID 18165439, 9605934
- STAT5A: ENCODE-distal
- ZC3H7A: ENCODE-distal
- SERPINA1: ENCODE-distal
- ORAI2: ENCODE-proximal
- BSG: ENCODE-proximal
- NPTN: ENCODE-proximal
- HYOU1: ENCODE-distal
- COL9A3: ENCODE-distal
- RHBG: ENCODE-distal
- KRTDAP: ENCODE-distal
- RHO: DoRothEA, PAZAR; PMID 11333267
- DCPH1: ENCODE-proximal
- SIRT1: ENCODE-proximal
- ZFYVE26: ENCODE-proximal
- CHAF1A: ENCODE-proximal
- TRPM7: ENCODE-proximal
- CDK4: CollecTRI, DoRothEA, DoRothEA-A, ENCODE-proximal, ExTRI, FANTOM4, HOCOMOCO, HTRI, HTRIdb, NTNU.Curated; PMID 15208653
- VWDE: ENCODE-distal
- MVP: CollecTRI, DoRothEA, ExTRI, NTNU.Curated, TRRUST; PMID 24173679
- HNF1A: ENCODE-distal
- P4HA1: CollecTRI, DoRothEA, DoRothEA-A, HTRI, HTRIdb, TRRUST; PMID 16488890
- ZC3H11A: ENCODE-proximal
- APOC1: ENCODE-distal
- S100A6: CollecTRI, DoRothEA, DoRothEA-A, ExTRI, HTRI, HTRIdb, RegNetwork, SIGNOR, TRED, TRRUST; PMID 11118618, 15878395, 17495951
- RAD23A: ENCODE-proximal
- CYP19A1: CollecTRI, DoRothEA, ExTRI, RegNetwork, TRED, TRRUST; PMID 12917334
- CARD8: ENCODE-distal
- WASHC4: ENCODE-proximal
- NKG7: ENCODE-distal
- TMEM108: ENCODE-proximal
- HEPACAM: ENCODE-distal
- MCCC1: ENCODE-proximal
- NPNT: ENCODE-distal
- CUTA (cutA divalent cation tolerance homolog): ENCODE-proximal
- SLC35D4: DoRothEA, ENCODE-distal, ReMap
- MEIOB: ENCODE-distal
- SMCR8: ENCODE-proximal
- APC: CollecTRI, DoRothEA, ENCODE-proximal, ExTRI, FANTOM4, GEREDB, RegNetwork, TRED, TRRUST; PMID 11241666
- AP5Z1: ENCODE-proximal
- RDX: ENCODE-distal
- ACSM3 (acyl-CoA synthetase medium chain family member 3): ENCODE-distal
- CTSD: CollecTRI, DoRothEA, HOCOMOCO, JASPAR, RegNetwork, SIGNOR, TRED, TRRUST; PMID 9731700
- RELA (RELA proto-oncogene, NF-kB subunit): CollecTRI, DoRothEA, TRRUST; PMID 19686049
- SLC16A1: CollecTRI, DoRothEA, ENCODE-proximal, ExTRI, HOCOMOCO, JASPAR, NTNU.Curated, TRRUST; PMID 15691871
- HSD11B1L (hydroxysteroid 11-beta dehydrogenase 1 like): ENCODE-proximal
- B2M: CollecTRI, DoRothEA, GEREDB, RegNetwork, SIGNOR, TRED, TRRUST; PMID 12480693
- SDR42E1: ENCODE-distal
- WDR62: ENCODE-proximal
- ALDH1A1: ENCODE-distal
- CTCFL (CCCTC-binding factor like): ENCODE-distal
- CSAG1: ENCODE-distal
- HOXC9: ENCODE-proximal
- STMN1: ENCODE-proximal
- H1-3: ENCODE-distal
- ISM2: ENCODE-distal
- DOLK: ENCODE-proximal
- BPTF: ENCODE-proximal
- TMED10: ENCODE-proximal
- UBXN1: ENCODE-proximal
- INSIG1 (insulin induced gene 1): ENCODE-proximal
- EXT1: CollecTRI, DoRothEA, TRRUST; PMID 22037484
- IPO5: ENCODE-distal
- BCAS1: ENCODE-distal
- RHOXF2B: ENCODE-distal
- KAT5 (lysine acetyltransferase 5): CollecTRI, ENCODE-proximal, ExTRI; PMID 18458078
- SGK1: ENCODE-distal
- GGTLC2: ENCODE-distal
- RPL23: ENCODE-proximal
- DPEP1: ENCODE-distal
- HOXB7: CollecTRI, DoRothEA, ENCODE-proximal, ExTRI, HOCOMOCO, JASPAR, NTNU.Curated, RegNetwork, TRED, TRRUST; PMID 12697323, 1677811
- TRAPPC8: ENCODE-proximal
- SLCO4A1: ENCODE-distal
- ANAPC5: ENCODE-proximal
- PIP4P1: ENCODE-proximal
- PANK3: ENCODE-proximal
- VPS16: ENCODE-proximal
- FCER2 (Fc epsilon receptor II): ENCODE-distal
- ETV4: DoRothEA, ENCODE-distal, RegNetwork, TRED
- CFAP251: ENCODE-proximal
- SERBP1 (SERPINE1 mRNA binding protein 1): CollecTRI, DoRothEA, DoRothEA-A, HTRI, HTRIdb, TRRUST; PMID 18234320
- CD164: ENCODE-proximal
- TNPO1: ENCODE-distal
- SLC60A2: ENCODE-proximal
- PIGR (polymeric immunoglobulin receptor): CollecTRI, DoRothEA, ExTRI, NTNU.Curated, RegNetwork, TRED, TRRUST; PMID 14644095, 15864740
- GFRA1: ENCODE-distal
- TSC2: ENCODE-proximal
- POLR3A: ENCODE-proximal
- HOXB4: CollecTRI, DoRothEA, DoRothEA-A, ExTRI, HTRI, HTRIdb, RegNetwork, TRED, TRRUST; PMID 11085749, 12791656, 23754954
- GNPTG: ENCODE-proximal
- IP6K1: ENCODE-proximal
- WWP2 (WW domain containing E3 ubiquitin protein ligase 2): DoRothEA, ENCODE-proximal, HOCOMOCO, JASPAR, ReMap
- CD7 (CD7 molecule): ENCODE-distal
- LMNB1: ENCODE-proximal
- PTGS1: ENCODE-distal
- TGFB2: CollecTRI, CytReg, DoRothEA, DoRothEA-A, GEREDB, HTRI, HTRIdb, RegNetwork, TRED, TRRUST; PMID 10567368, 11776974, 8943301
- HPS1: ENCODE-proximal
- PLD3: ENCODE-proximal
- SPDEF: ENCODE-distal
- LZTFL1 (leucine zipper transcription factor like 1): ENCODE-proximal
- MYL2: CollecTRI, ENCODE-distal, ExTRI, NTNU.Curated; PMID 7935447
- TMEM258 (transmembrane protein 258): ENCODE-proximal
- DDAH1: ENCODE-distal
- GTPBP2: ENCODE-distal
- LONP1: ENCODE-proximal
- COMMD9: ENCODE-proximal
- CASP14: ENCODE-distal
- RPL19: DoRothEA, ENCODE-proximal, ReMap
- SLC25A46: ENCODE-proximal
- KLK11: ENCODE-distal
- KIAA0930: ENCODE-distal
- EIF4A1: ENCODE-proximal
- GABRE: ENCODE-distal
- MITD1: ENCODE-proximal
- MAGEA12: ENCODE-distal
- TRAPPC2L: ENCODE-proximal
- RPA1: ENCODE-proximal
- RBM15: ENCODE-proximal
- GPRASP3: ENCODE-proximal
- GTF2H1: ENCODE-proximal
- MMS19: ENCODE-proximal
- HVCN1: ENCODE-distal
- MICU1: ENCODE-proximal
- SNX20: ENCODE-distal
- RCCD1: ENCODE-proximal
- SUPT16H: ENCODE-proximal
- CCNK: ENCODE-distal
- DOHH: ENCODE-proximal
- RRAGB: ENCODE-proximal
- MIMS1: ENCODE-proximal
- GPR18: ENCODE-distal
- LIPC: CollecTRI, DoRothEA, ENCODE-distal, GEREDB, RegNetwork, TRED, TRRUST; PMID 15721010, 17016691, 19416648
- CSF2: ENCODE-distal
- ATF1: ENCODE-proximal
- KLHL22: ENCODE-proximal
- CCDC9: ENCODE-proximal
- LILRB1: ENCODE-distal
- ZNF789: ENCODE-proximal
- TRIM11: ENCODE-proximal
- PIM1: ENCODE-distal
- GLDC: ENCODE-distal
- PTGS2: CollecTRI, DoRothEA, ExTRI, RegNetwork, TRED, TRRUST; PMID 11356200, 11967217, 14660559, 15205395, 15927963, 17074806, 17186551, 18817855
- IGFL3: ENCODE-distal
- TMED6: ENCODE-distal
- LAT: CollecTRI, ENCODE-distal, ExTRI; PMID 8764049
- PTGDS: CollecTRI, DoRothEA, DoRothEA-A, ExTRI, GEREDB, HTRI, HTRIdb, TRRUST; PMID 17574780, 18817855
- CD19: ENCODE-distal
- QSOX1: ENCODE-distal
- EME1 (essential meiotic structure-specific endonuclease 1): ENCODE-proximal
- IGFL1: ENCODE-distal
- THRAP3: ENCODE-proximal
- TNPO2: ENCODE-proximal
- CMTR2: ENCODE-proximal
- GAGE12F: ENCODE-distal
- AGER: ENCODE-distal
- NOL8: ENCODE-proximal
- HPD: ENCODE-proximal
- ANG: ENCODE-distal
- RAB3GAP2: ENCODE-proximal
- RASAL3: ENCODE-distal
- PRELID1: ENCODE-proximal
- ENO3: ENCODE-distal
- HAGH: ENCODE-proximal
- FCER1A: CollecTRI, DoRothEA, RegNetwork, TRED, TRRUST; PMID 11180124
- FAM168B: ENCODE-proximal
- DCK: CollecTRI, DoRothEA, ENCODE-proximal, ExTRI, HTRI, HTRIdb, NTNU.Curated; PMID 14514691
- HELQ: ENCODE-proximal
- HSPB6: ENCODE-distal
- HOXA7: ENCODE-proximal
- DFFA: ENCODE-proximal
- CXCR4: CollecTRI, DoRothEA, ExTRI, NTNU.Curated, RegNetwork, TRED, TRRUST; PMID 10229837
- OSGEP (O-sialoglycoprotein endopeptidase): ENCODE-proximal
- USP32: ENCODE-proximal
- HCFC2: ENCODE-proximal
- SGPL1: ENCODE-distal
- SGTA: ENCODE-proximal
- RELB: ENCODE-proximal
- ARL2: ENCODE-proximal
- FOXA2: CollecTRI, DoRothEA, TRRUST; PMID 22460558
- TRIP6 (thyroid hormone receptor interactor 6): ENCODE-proximal
- ANK1: ENCODE-distal
- GAGE2D: ENCODE-distal
- UBAP2L (ubiquitin associated protein 2 like): ENCODE-distal, ENCODE-proximal
- COL6A1: ENCODE-distal
- GATB: ENCODE-proximal
- FAF1: ENCODE-proximal
- CCNB1: CollecTRI, DoRothEA, ExTRI, GEREDB, RegNetwork, TRED, TRRUST; PMID 10548544, 7739559
- EIF5A2: ENCODE-proximal
- PCOTH: ENCODE-proximal
- APOE: DoRothEA, ENCODE-distal, RegNetwork, TRED
- PHKG2: ENCODE-proximal
- KDM6A: ENCODE-proximal
- PRKAR2B: CollecTRI, ENCODE-proximal, ExTRI, NTNU.Curated; PMID 12086590
- BOLA1: ENCODE-proximal
- ATP6V1G1: ENCODE-proximal
- TBX21: CollecTRI, DoRothEA, ExTRI, NTNU.Curated, TRRUST; PMID 22258560
- CDIP1: ENCODE-proximal
- SPPL3: ENCODE-proximal
- SLC26A2: ENCODE-proximal
- KRT13: ENCODE-distal
- TASP1: ENCODE-proximal
- GPRC5C: ENCODE-distal
- OPTN: ENCODE-distal
- ECE1: ENCODE-distal
- FBP1: CollecTRI, DoRothEA, RegNetwork, TRED, TRRUST; PMID 11023824
- ARRDC2: ENCODE-distal
- SERPIND1: ENCODE-distal
- ATP6V1E1: ENCODE-proximal
- LTAP1: ENCODE-proximal
- RSPH1: ENCODE-distal
- KLC3: ENCODE-distal
